MNXR155647: Diacylglycerol kinase(16:0/16:1(9Z))

Reaction: 1,2-Diacyl-sn-glycerol(16:0/16:1(9Z)) (MNXM1091511) + ATP (MNXM3) = 1-hexadecanoyl-2-9-hexadecenoyl-sn-glycerol-3-phosphate (MNXM1093525) + ADP (MNXM40333)
Not balanced or not checked.

The same reaction in each source database:
- BiGG DAGK_PALM_HDE_c (Diacylglycerol kinase(16:0/16:1(9Z))): ADP C10H12N5O10P2 + H+ + 1-hexadecanoyl-2-9-hexadecenoyl-sn-glycerol-3-phosphate = ATP C10H12N5O13P3 + 1,2-Diacyl-sn-glycerol(16:0/16:1(9Z))
